Causal activity model. Organism: Homo sapiens.

1. sphingosine-1-phosphate receptor activity, enabled by GPR6 [author statement supported by traceable reference: PMID 12220620]
   input: GNAS [PMID 12220620]
   occurs in: plasma membrane [PMID 7832990]
   part of: adenylate cyclase-activating G protein-coupled receptor signaling pathway [PMID 7832990]
   small-molecule activator (+): sphingosine 1-phosphate (located in extracellular region)
   directly positively regulates (+) step 2 (GNAS G protein activity) [author statement supported by traceable reference: PMID 7639700]

2. G protein activity, enabled by GNAS [direct assay: PMID 10200251]
   occurs in: cytoplasmic side of plasma membrane [PMID 12135370]
   part of: adenylate cyclase-activating G protein-coupled receptor signaling pathway [PMID 39884271]
Other statements:
- extracellular region

Gene products: GNAS, GPR6

Model: GPR6 activation by sphingosine-1-phosphate (Human)